Reaction: DNA containing 5-hydroxyuracil <-> DNA + 5-Hydroxyuracil (SABIO-RK)

Homo sapiens: DNA-(apurinic or apyrimidinic site) lyase (EC 4.2.99.18), NTHL1 (P78549). Source: Excision of products of oxidative DNA base damage by human NTH1 protein (PMID 9890904).
  - DNA containing 5-hydroxyuracil => 5-Hydroxyuracil + DNA; rate law Michaelis-Menten; recombinant; pH 7.4, 37 °C; kcat/Km(DNA containing 5-hydroxyuracil) 263.3 ± 70 M^-1 s^-1, Km(DNA containing 5-hydroxyuracil) 6.35e-07 ± 1.79e-07 M, concentration(DNA containing 5-hydroxyuracil) 0.9091 mg/ml, kcat 0.0001667 ± 4.333e-05 s^-1, concentration(unknown compound) 4.52e-07 M
  - DNA containing 5-hydroxyuracil => DNA + 5-Hydroxyuracil; rate law Michaelis-Menten; recombinant; pH 7.4, 37 °C; Km(DNA containing 5-hydroxyuracil) 5.79e-07 ± 1.23e-07 M, concentration(DNA containing 5-hydroxyuracil) 0.9091 mg/ml, concentration(unknown compound) 4.52e-07 M, kcat 0.0001 ± 2.167e-05 s^-1, kcat/Km(DNA containing 5-hydroxyuracil) 173.3 ± 36.67 M^-1 s^-1
  - DNA containing 5-hydroxyuracil => 5-Hydroxyuracil + DNA; rate law Michaelis-Menten; recombinant; pH 7.4, 37 °C; kcat/Km(DNA containing 5-hydroxyuracil) 290 ± 78.33 M^-1 s^-1, concentration(DNA containing 5-hydroxyuracil) 0.9091 mg/ml, kcat 0.0003183 ± 8.55e-05 s^-1, concentration(unknown compound) 4.52e-07 M, Km(DNA containing 5-hydroxyuracil) 1.093e-06 ± 2.6e-07 M